lactoylglutathione lyase (GLO1, UniProt P50107)

Organism: Saccharomyces cerevisiae S288C
EC: 4.4.1.5

Function
Catalyzes the conversion of hemimercaptal, formed from methylglyoxal and glutathione, to S-lactoylglutathione.

Reactions catalysed
Glutathione + Pyruvaldehyde <=> S-Lactoylglutathione